Altered, white brain matter leads to Locomotor function. Impaired
Key event relationship 3667, AOP-Wiki
Upstream event: Altered, white brain matter
Downstream event: Locomotor function. Impaired

Part of:
- Decreased thyroid hormone levels in the brain regulated via transport, metabolism and TR activation leading to decreased cognition and motor function (AOP 610)